Organism: Homo sapiens

Regulation collected from pathway and interaction resources:
1. XIAP (E3 ubiquitin-protein ligase XIAP) activates [this gene product] [ACSN, HINT, SIGNOR; PMID 22304967, 29678905]
2. MYC (Myc proto-oncogene protein) inhibits [this gene product] [SPIKE; PMID 17093053]
3. PHF12 (PHD finger protein 12) activates [this gene product] [SIGNOR; PMID 11390640]
4. Small molecules without a cited paper, each acts on [this gene product]: 148124, 36314 [CancerDrugsDB]
5. Binding partners, no direction known: NDRG1 [HPRD, SPIKE; PMID 17220478, 17145710]; SIX2 [HINT, HuRI; PMID 33961781]; TLE5 [HINT, SPIKE; PMID 17353931, 33961781, 17145710]

Intercellular roles and location: intracellular

Target: TLE3
Identifier: Q04726
Protein name: Transducin-like enhancer protein 3